neu3.1 (ZFIN:ZDB-GENE-061201-39)
Organism: Danio rerio
Type: Gene Ontology causal activity model

Annotated activities:
- neu3.1 has exo-alpha-sialidase activity [direct assay: PMID 17708749]
- neu3.1 acts causally upstream of or within ganglioside metabolic process [direct assay: PMID 17708749]
Other statements:
- neu3.1 (located in endoplasmic reticulum) [direct assay: PMID 17708749]